Regulon: CggR regulon
Organism: Geobacillus kaustophilus HTA426
Source: RegPrecise 3
Regulator type: Transcription factor
Regulation mode: repressor
Size: 6 genes in 1 operons
Method: comparative genomics reconstruction; positions are relative to the first gene's start codon
Biological process: Glycolysis
Effector: Fructose-1,6-diphosphate
Regulator family: SorC
Regulator locus tag: GK3059
Regulog: CggR - Bacillales

Regulated operons:
- cggR-gapA-pgk-tpiA-pgm-eno. Sites: AGGAATTTTTTATGGCACTGCGGGACATAATATGTCA at -84 (score 6.4); CGGGACATAATATGTCATACCGGGACATAAAATGTCC at -64 (score 8.6). Genes: cggR (GK3059): Transcriptional regulator of central glycolytic gene, SorC family; gapA (GK3058): NAD-dependent glyceraldehyde-3-phosphate dehydrogenase (EC 1.2.1.12); pgk (GK3057): Phosphoglycerate kinase (EC 2.7.2.3); tpiA (GK3056): Triosephosphate isomerase (EC 5.3.1.1); pgm (GK3055): 2,3-bisphosphoglycerate-independent phosphoglycerate mutase (EC 5.4.2.1); eno (GK3054): Enolase (EC 4.2.1.11).
